# Glycerophosphoglycoglycerolipid
KEGG compound C06041
Also called: (sn-Gro-1-P)->6Glc-beta1->6Glc-beta1->3acyl2Gro; (sn-Gro-1-P)->6Glcbeta1->6Glcbeta1->3acyl2Gro

Properties
  Formula: C20H33O20PR2

Reactions
  Phosphatidylglycerol + Diglucosyldiacylglycerol <=> 1,2-Diacyl-sn-glycerol + Glycerophosphoglycoglycerolipid (R05081, EC 2.7.8.20)
  Glycerophosphoglycoglycerolipid <=> Lipoteichoic acid (R10863)

Pathways
  Glycerolipid metabolism (map00561)
  Metabolic pathways (map01100)

Comment
  Generic compound in reaction hierarchy
  Same as: G13183

Cross-references
  PubChem: 8312
